A biosynthetic gene cluster
Organism: Escherichia coli (NCBI taxon 562)
Biosynthetic class: saccharide
Locus: AF503612.1
Annotation: completeness unknown, quality questionable.

Genes, in cluster order
galF (AAN52283.1; 298 aa, + strand): UDP-glucose pyrophosphorylase. predicted role: biosynthetic, additional; domains NTP_transf_3
AAN52284.1 (38 aa, + strand): unknown
AAN52285.1 (479 aa, + strand): unknown

References: PMID 12581358

This cluster makes capsular polysaccharide (MIBiG BGC0000749).

Compounds
capsular polysaccharide